Organism: Cronobacter turicensis (strain DSM 18703 / CCUG 55852 / LMG 23827 / z3032)

Member: Proofreading thioesterase EntH, gene entH (Ctu_30430), UniProt C9XXI1, EC 3.1.2.-
  Location: Cytoplasm
  Function: Required for optimal enterobactin synthesis. Acts as a proofreading enzyme that prevents EntB misacylation by hydrolyzing the thioester bound existing between EntB and wrongly charged molecules.
  Evidence for the pathway: by sequence model

Pathway: enterobactin biosynthesis (siderophore biosynthesis) in Cronobacter turicensis (strain DSM 18703 / CCUG 55852 / LMG 23827 / z3032).
